Tesc (MGI:MGI:1930803)
Organism: Mus musculus
Type: Gene Ontology causal activity model

Annotated activities:
- Tesc acts causally upstream of or within intracellular sodium ion homeostasis [PMID 11696366]